2-(sulfomethyl)thiazolidine-4-carboxylic acid (cpd15810) in ModelSEED biochemistry

formula C5H7NO5S2, charge -2, mass 226.0; SMILES O=C([O-])[C@@H]1CSC(CS(=O)(=O)[O-])N1; InChIKey HYGZRLVEUKTESI-WUCPZUCCSA-L

Synonyms: 2-(sulfomethyl)thiazolidine-4-carboxylate

MetaCyc CPD-418; BiGG 2tcc

Formed in:
- L-Cysteine + Sulfoacetaldehyde => H2O + H+ + 2-(sulfomethyl)thiazolidine-4-carboxylic acid (rxn10603)
Consumed in:
- NADH + 2 H+ + 2-(sulfomethyl)thiazolidine-4-carboxylic acid <=> NAD + sulfoethylcysteine (rxn10598)
- H+ + 2-(sulfomethyl)thiazolidine-4-carboxylic acid + Donor-H2 <=> sulfoethylcysteine + Acceptor (rxn20686)